Mercury/Exchange in Faecalibacterium prausnitzii
Subsystem of OptFlux repository model iFap484, a genome-scale metabolic model of Faecalibacterium prausnitzii. It holds 1 reaction.

Boundary reactions, boundary, both ways: Hg2+_Hg.